# T-box(Val) regulon

Organism: Lactobacillus reuteri JCM 1112
Source: RegPrecise 3
Regulator type: RNA regulatory element
Size: 1 genes in 1 operons
Method: comparative genomics reconstruction; positions are relative to the first gene's start codon

Regulated operons:
- valS. Element: AATAAGCATTGACCG... at -283 (score 118.3). Genes: valS (LAR_0490): Valyl-tRNA synthetase (EC 6.1.1.9).

Biological process: Amino acid metabolism
Effector: Val-tRNA
Regulator family: RF00230
Regulog: T-box(Val) - Lactobacillaceae
